Reaction: NADH (MNXM10) + 9-cis-retinal (MNXM1364169) + H(+) (MNXM1) = 9-cis-retinol (MNXM1363775) + NAD(+) (MNXM8)
Mass and charge balanced.

The same reaction in each source database:
- BiGG: H+ + Nicotinamide adenine dinucleotide - reduced + Cis-9-retinal = Nicotinamide adenine dinucleotide + 9-cis-retinol
- KEGG: 9-cis-Retinol + NAD+ <=> 9-cis-Retinal + NADH + H+
- Rhea: 9-cis-retinol + NAD(+) = 9-cis-retinal + NADH + H(+)
- SABIO-RK: NADH + H+ + 9-cis-Retinal = NAD+ + 9-cis-Retinol
- ModelSEED: NAD + 9-cis-Retinol = NADH + H+ + 9-cis-Retinal
- VMH: Nicotinamide adenine dinucleotide + 9-cis-retinol => h + Nicotinamide adenine dinucleotide - reduced + all-trans-retinal

Names: Retinol dehydrogenase (9-cis,NADH); 9-cis-retinol:NAD+ oxidoreductase; R08382; alcohol dehydrogenase; 11-cis-retinol dehydrogenase
EC numbers: 1.1.1.-; 1.1.1.1 (alcohol dehydrogenase); 1.1.1.315 (11-cis-retinol dehydrogenase)
Source identifiers: BiGG RDH2, KEGG R08382, Rhea 42052, SABIO-RK 8039, ModelSEED rxn11893, VMH RDH2
MetaNetX MNXR195553
